Organism: Homo sapiens

Regulation collected from pathway and interaction resources:
Signalling regulators without a cited paper, each activates [this complex]: TNFRSF1A [KEGG-MEDICUS]

Intercellular roles and location: intracellular, receptor

Target: RIPK1+TRADD+TRAF2
Identifier: complex of Q12933_Q13546_Q15628